# L-cysteine degradation (PW002110)

Organism: Escherichia coli K-12 MG1655
Source: ECMDB

## Reactions of these enzymes among the pathway's metabolites
1. L-Cysteine => Hydrogen sulfide + Hydrogen Ion + 2-aminoprop-2-enoate; enzyme: Tryptophanase (tnaA)

## Proteins
Tryptophanase (tnaA, b3708, P0A853)

## Metabolites
2-Iminopropanoate; 2-aminoprop-2-enoate; Ammonium; Hydrogen ion; Hydrogen sulfide; L-Cysteine; Pyruvic acid; Water